D-sorbitol degradation II (MetaCyc pathway)

2 reactions in ModelSEED biochemistry, ordered through shared intermediates.

1. NAD + D-glucitol 6-phosphate <=> NADH + H+ + beta-D-Fructose 6-phosphate
  D-Mannitol-1-phosphate:NAD+ 5-oxidoreductase, rxn15354; EC 1.1.1.140; dG'0 0.1 +/- 1.7 kcal/mol (openTECR)
2. NAD + D-glucitol 6-phosphate <=> NADH + H+ + CPD-15709
  unnamed reaction, rxn45369; EC 1.1.1.140; dG'0 7.0 +/- 0.6 kcal/mol (eQuilibrator)

Classes: Fermentation to Lactate; Pyruvate Fermentation to Ehanol; Fermentation to Acetate; Fermentation of Pyruvate; Fermentation to Short-Chain Fatty Acids; Fermentation to Alcohols; Sugar Alcohol Degradation; ; Sugar Degradation; Sugar Derivative Degradation; Carboxylate Degradation; Carbohydrate Degradation; Generation of Precursor Metabolite and Energy; Secondary Metabolite Degradation; Degradation/Utilization/Assimilation

Contained in: L-sorbose degradation; superpathway of hexitol degradation (bacteria); hexitol fermentation to lactate, formate, ethanol and acetate